Organism: Methanosphaera stadtmanae (strain ATCC 43021 / DSM 3091 / JCM 11832 / MCB-3)

Member: Diphthine synthase, gene dphB (Msp_1017), UniProt Q2NFJ8, EC 2.1.1.98
  2-[(3S)-amino-3-carboxypropyl]-L-histidyl-[translation elongation factor 2] + 3 S-adenosyl-L-methionine = diphthine-[translation elongation factor 2] + 3 S-adenosyl-L-homocysteine + 3 H(+) [RHEA:36415]
  Function: S-adenosyl-L-methionine-dependent methyltransferase that catalyzes the trimethylation of the amino group of the modified target histidine residue in translation elongation factor 2 (EF-2), to form an intermediate called diphthine. The three successive methylation reactions represent the second step of diphthamide biosynthesis.
  Evidence for the pathway: by sequence model

Pathway: peptidyl-diphthamide biosynthesis (protein modification) in Methanosphaera stadtmanae (strain ATCC 43021 / DSM 3091 / JCM 11832 / MCB-3).
